UDP-glucosamine (cpd01482) in ModelSEED biochemistry

formula C15H24N3O16P2, charge -1, mass 564.0; SMILES [NH3+][C@H]1[C@@H](OP(=O)([O-])OP(=O)([O-])OC[C@H]2O[C@@H](n3ccc(=O)[nH]c3=O)[C@H](O)[C@@H]2O)O[C@H](CO)[C@@H](O)[C@@H]1O; InChIKey CYKLRRKFBPBYEI-NQQHDEILSA-M

Synonyms: UDP-D-glucosamine; UDP-alpha-D-glucosamine

KEGG C02200; MetaCyc UDP-D-GLUCOSAMINE; ChEBI 78718; BiGG ugam

Formed in:
- UTP + H+ + D-Glucosamine1-phosphate <=> PPi + UDP-glucosamine (rxn10996)
Consumed in:
- UDP-glucosamine <=> UDP-galactosamine (rxn02737, EC 5.1.3.16)
- UDP-glucosamine + R-3-Hydroxyoctadecanoyl-acyl-carrierprotein- <=> ACP + UDP-2-hydroxyoctadecanoyl-D-glucosamine (rxn10913)
- UDP-glucosamine + 3-amino-5-hydroxybenzoyl-[acyl-carrier protein] <=> UDP + H+ + N-glucosaminyl-3-amino-5-hydroxybenzoyl-[acyl-carrier protein] (rxn57720)
- UDP-glucosamine + beta-Glc-(1->4)-Kdo-(2->4)-[beta-GlcN-(1->3)-alpha-Man-(1->5)]-Kdo-(2->6)-[lipid A] (Brucella) <=> UDP + H+ + beta-Glc-(1->4)-Kdo-(2->4)-[beta-GlcN-(1->4)-beta-GlcN-(1->3)-alpha-Man-(1->5)]-Kdo-(2->6)-[lipid A] (Brucella) (rxn58417)
- UDP-glucosamine + beta-Glc-(1->4)-Kdo-(2->4)-[alpha-Man-(1->5)]-Kdo-(2->6)-[lipid A] (Brucella) <=> UDP + 2 H+ + beta-Glc-(1->4)-Kdo-(2->4)-[beta-GlcN-(1->3)-alpha-Man-(1->5)]-Kdo-(2->6)-[lipid A] (Brucella) (rxn59702)
- UDP-glucosamine + beta-Glc-(1->4)-Kdo-(2->4)-{beta-GlcN-(1->4)-[beta-GlcN-(1->6)]-beta-GlcN-(1->3)-alpha-Man-(1->5)}-Kdo-(2->6)-[lipid A] (Brucella) <=> UDP + H+ + lipid A-core oligosaccharide (Brucella) (rxn59846)
- UDP-glucosamine + beta-Glc-(1->4)-Kdo-(2->4)-[beta-GlcN-(1->4)-beta-GlcN-(1->3)-alpha-Man-(1->5)]-Kdo-(2->6)-[lipid A] (Brucella) <=> UDP + H+ + beta-Glc-(1->4)-Kdo-(2->4)-{beta-GlcN-(1->4)-[beta-GlcN-(1->6)]-beta-GlcN-(1->3)-alpha-Man-(1->5)}-Kdo-(2->6)-[lipid A] (Brucella) (rxn60617)